chromium nicotinic acid complex
Homo sapiens, Comparative Toxicogenomics Database, MeSH C102874

Interactions in context:
- chromium nicotinic acid complex inhibits the reaction [Glucose results in increased secretion of CCL2 protein] (PMID 17665966)
- chromium nicotinic acid complex inhibits the reaction [Glucose results in increased secretion of CXCL8 protein] (PMID 17665966)
- chromium nicotinic acid complex inhibits the reaction [Glucose results in increased secretion of IL6 protein] (PMID 17665966)
